nano-diamino-tetrac
Homo sapiens, Comparative Toxicogenomics Database, MeSH C000626766

Nano-diamino-tetrac results in decreased expression of mRNA:
- CCND1, CD274, MCL1, MYC, PCNA (PMID 29960019)
- IL1B, CD274, PTGS2, TNF (PMID 31883986)

Nano-diamino-tetrac results in decreased expression of protein:
- IL1B, CD274 (PMID 31883986)
- CCND1 (PMID 35151786)
- CD274 (PMID 29960019)

Nano-diamino-tetrac results in increased expression of mRNA:
- CASP2, THBS1 (PMID 29960019)
- BAD (PMID 31883986)

Nano-diamino-tetrac results in increased expression of protein modified form:
- CASP3, STAT3 (PMID 35151786)

Nano-diamino-tetrac results in decreased phosphorylation of protein:
- KDR (PMID 35151786)
- STAT3 (PMID 31883986)

Nano-diamino-tetrac results in decreased expression of protein modified form:
- MAPK1, MAPK3 (PMID 35151786)

Nano-diamino-tetrac results in increased expression of protein:
- CYCS (PMID 35151786)

Interactions in context:
- [nano-diamino-tetrac co-treated with Resveratrol] inhibits the reaction [Thyroxine results in decreased expression of BAD mRNA] (PMID 31883986)
- CD274 protein inhibits the reaction [nano-diamino-tetrac results in increased expression of CASP2 mRNA] (PMID 29960019)
- nano-diamino-tetrac promotes the reaction [heteronemin results in increased expression of CASP3 protein modified form] (PMID 35151786)
- nano-diamino-tetrac inhibits the reaction [heteronemin results in increased expression of CASP8 protein modified form] (PMID 35151786)
- heteronemin promotes the reaction [nano-diamino-tetrac results in decreased expression of CCND1 protein] (PMID 35151786)
- [nano-diamino-tetrac affects the susceptibility to heteronemin] which results in increased expression of CCND1 protein (PMID 35151786)
- nano-diamino-tetrac inhibits the reaction [Thyroxine results in increased expression of CCND1 mRNA] (PMID 31883986)
- nano-diamino-tetrac promotes the reaction [heteronemin results in decreased expression of CCND1 protein] (PMID 35151786)
- nano-diamino-tetrac promotes the reaction [Resveratrol results in decreased expression of CCND1 mRNA] (PMID 31883986)
- [Resveratrol co-treated with nano-diamino-tetrac] inhibits the reaction [Thyroxine results in increased expression of CCND1 mRNA] (PMID 31883986)
- 2-(4-morpholinyl)-8-phenyl-4H-1-benzopyran-4-one promotes the reaction [nano-diamino-tetrac results in decreased expression of CD274 mRNA] (PMID 29960019)
- 2-(4-morpholinyl)-8-phenyl-4H-1-benzopyran-4-one promotes the reaction [nano-diamino-tetrac results in decreased expression of CD274 protein] (PMID 29960019)
- CD274 protein inhibits the reaction [nano-diamino-tetrac results in decreased expression of MCL1 mRNA] (PMID 29960019)
- CD274 protein inhibits the reaction [nano-diamino-tetrac results in decreased expression of PCNA mRNA] (PMID 29960019)
- CD274 protein inhibits the reaction [nano-diamino-tetrac results in increased expression of THBS1 mRNA] (PMID 29960019)
- nano-diamino-tetrac inhibits the reaction [Thyroxine results in increased expression of CD274 mRNA] (PMID 29960019)
- nano-diamino-tetrac inhibits the reaction [Thyroxine results in increased expression of CD274 protein] (PMID 29960019)
- nano-diamino-tetrac promotes the reaction [2-(4-morpholinyl)-8-phenyl-4H-1-benzopyran-4-one results in increased expression of CD274 protein] (PMID 29960019)
- [Resveratrol co-treated with nano-diamino-tetrac] results in decreased expression of IL1B mRNA (PMID 31883986)
- [Resveratrol co-treated with nano-diamino-tetrac] results in decreased expression of IL1B protein (PMID 31883986)
- heteronemin promotes the reaction [nano-diamino-tetrac results in decreased expression of MAPK1 protein modified form] (PMID 35151786)
- heteronemin promotes the reaction [nano-diamino-tetrac results in decreased expression of MAPK3 protein modified form] (PMID 35151786)
- [nano-diamino-tetrac affects the susceptibility to heteronemin] which results in increased expression of PCNA protein (PMID 35151786)
- nano-diamino-tetrac inhibits the reaction [Thyroxine results in increased expression of PDL1 mRNA] (PMID 31883986)
- nano-diamino-tetrac promotes the reaction [Resveratrol results in decreased expression of PDL1 protein] (PMID 31883986)
- [Resveratrol co-treated with nano-diamino-tetrac] inhibits the reaction [Thyroxine results in increased expression of PDL1 mRNA] (PMID 31883986)
- [Resveratrol co-treated with nano-diamino-tetrac] results in decreased expression of PDL1 mRNA (PMID 31883986)
- nano-diamino-tetrac inhibits the reaction [Resveratrol results in increased expression of PTGS2 mRNA] (PMID 31883986)
- nano-diamino-tetrac promotes the reaction [Thyroxine results in decreased expression of PTGS2 mRNA] (PMID 31883986)
- [Resveratrol co-treated with nano-diamino-tetrac] promotes the reaction [Thyroxine results in decreased expression of PTGS2 mRNA] (PMID 31883986)
- [heteronemin affects the susceptibility to nano-diamino-tetrac] which results in decreased expression of STAT3 protein modified form (PMID 35151786)
- [heteronemin co-treated with nano-diamino-tetrac] results in decreased expression of STAT3 protein (PMID 35151786)
- heteronemin inhibits the reaction [nano-diamino-tetrac results in increased expression of STAT3 protein modified form] (PMID 35151786)
- [Resveratrol co-treated with nano-diamino-tetrac] results in decreased expression of and results in decreased phosphorylation of STAT3 protein (PMID 31883986)
- nano-diamino-tetrac promotes the reaction [Resveratrol results in decreased expression of TNF mRNA] (PMID 31883986)
- Resveratrol promotes the reaction [nano-diamino-tetrac results in decreased expression of TNF mRNA] (PMID 31883986)

Effects on cell and tissue processes:
- nano-diamino-tetrac promotes the reaction [Resveratrol results in decreased cellular metabolic process], in Gingiva, Epidermis, Cell Line, Tumor (PMID 31883986)
- nano-diamino-tetrac promotes the reaction [Resveratrol results in decreased cellular metabolic process], in Tongue, Cell Line, Tumor (PMID 31883986)
- nano-diamino-tetrac results in decreased cellular metabolic process, in Gingiva, Epidermis, Cell Line, Tumor (PMID 31883986)
- nano-diamino-tetrac results in decreased cellular metabolic process, in Tongue, Cell Line, Tumor (PMID 31883986)
- Resveratrol promotes the reaction [nano-diamino-tetrac results in decreased cellular metabolic process], in Gingiva, Epidermis, Cell Line, Tumor (PMID 31883986)
- Resveratrol promotes the reaction [nano-diamino-tetrac results in decreased cellular metabolic process], in Tongue, Cell Line, Tumor (PMID 31883986)
- CD274 protein inhibits the reaction [nano-diamino-tetrac results in increased negative regulation of cell population proliferation], in Mouth, Cell Line, Tumor (PMID 29960019)
- nano-diamino-tetrac results in increased negative regulation of cell population proliferation, in Mouth, Cell Line, Tumor (PMID 29960019)
- [heteronemin affects the susceptibility to nano-diamino-tetrac] which results in increased negative regulation of cellular metabolic process, in Lung, Cell Line, Tumor (PMID 35151786)
- nano-diamino-tetrac promotes the reaction [heteronemin results in increased negative regulation of cellular metabolic process], in Lung, Cell Line, Tumor (PMID 35151786)
- 2-(4-morpholinyl)-8-phenyl-4H-1-benzopyran-4-one promotes the reaction [nano-diamino-tetrac results in increased negative regulation of ERK1 and ERK2 cascade], in Mouth, Cell Line, Tumor (PMID 29960019)
- nano-diamino-tetrac results in increased negative regulation of ERK1 and ERK2 cascade, in Mouth, Cell Line, Tumor (PMID 29960019)
- [nano-diamino-tetrac results in increased susceptibility to 2-(2-amino-3-methoxyphenyl)-4H-1-benzopyran-4-one] which results in increased negative regulation of ERK1 and ERK2 cascade, in Mouth, Cell Line, Tumor (PMID 29960019)
- 2-(2-amino-3-methoxyphenyl)-4H-1-benzopyran-4-one inhibits the reaction [nano-diamino-tetrac results in increased negative regulation of phosphatidylinositol 3-kinase activity], in Mouth, Cell Line, Tumor (PMID 29960019)
- 2-(4-morpholinyl)-8-phenyl-4H-1-benzopyran-4-one promotes the reaction [nano-diamino-tetrac results in increased negative regulation of phosphatidylinositol 3-kinase activity], in Mouth, Cell Line, Tumor (PMID 29960019)
- nano-diamino-tetrac results in increased negative regulation of phosphatidylinositol 3-kinase activity, in Mouth, Cell Line, Tumor (PMID 29960019)
- [nano-diamino-tetrac results in increased susceptibility to 2-(2-amino-3-methoxyphenyl)-4H-1-benzopyran-4-one] which results in increased negative regulation of phosphatidylinositol 3-kinase activity, in Mouth, Cell Line, Tumor (PMID 29960019)
